perfluorooctanoic acid (part 6 of 9)
Rattus norvegicus, Comparative Toxicogenomics Database, MeSH C023036

- [Zeranol co-treated with perfluorooctanoic acid] results in decreased expression of MSX2 mRNA (PMID 35163327)
- [Zeranol co-treated with perfluorooctanoic acid] results in increased expression of MT1 mRNA (PMID 35163327)
- [Zeranol co-treated with perfluorooctanoic acid] results in increased expression of MT1M mRNA (PMID 35163327)
- [Zeranol co-treated with perfluorooctanoic acid] results in increased expression of MT2A mRNA (PMID 35163327)
- [Zeranol co-treated with perfluorooctanoic acid] results in increased expression of MT3 mRNA (PMID 35163327)
- [Zeranol co-treated with perfluorooctanoic acid] results in decreased expression of MT4 mRNA (PMID 35163327)
- [Zeranol co-treated with perfluorooctanoic acid] results in increased expression of MTCH2 mRNA (PMID 35163327)
- perfluorooctanoic acid results in increased expression of and results in increased phosphorylation of MTOR protein (PMID 37236338)
- [Zeranol co-treated with perfluorooctanoic acid] results in decreased expression of MTSS1 mRNA (PMID 35163327)
- [Zeranol co-treated with perfluorooctanoic acid] results in decreased expression of MTX2 mRNA (PMID 35163327)
- [Zeranol co-treated with perfluorooctanoic acid] results in increased expression of MX1 mRNA (PMID 35163327)
- [Zeranol co-treated with perfluorooctanoic acid] results in increased expression of MXRA8 mRNA (PMID 35163327)
- [Zeranol co-treated with perfluorooctanoic acid] results in decreased expression of MYADML2 mRNA (PMID 35163327)
- [Zeranol co-treated with perfluorooctanoic acid] results in decreased expression of MYB mRNA (PMID 35163327)
- [Zeranol co-treated with perfluorooctanoic acid] results in decreased expression of MYBPC1 mRNA (PMID 35163327)
- [Zeranol co-treated with perfluorooctanoic acid] results in decreased expression of MYBPC2 mRNA (PMID 35163327)
- [Zeranol co-treated with perfluorooctanoic acid] results in decreased expression of MYBPH mRNA (PMID 35163327)
- [Zeranol co-treated with perfluorooctanoic acid] results in decreased expression of MYC mRNA (PMID 35163327)
- [Zeranol co-treated with perfluorooctanoic acid] results in increased expression of MYC mRNA (PMID 35163327)
- [Zeranol co-treated with perfluorooctanoic acid] results in decreased expression of MYF6 mRNA (PMID 35163327)
- [Zeranol co-treated with perfluorooctanoic acid] results in decreased expression of MYH10 mRNA (PMID 35163327)
- [Zeranol co-treated with perfluorooctanoic acid] affects the expression of MYH11 mRNA (PMID 35163327)
- [Zeranol co-treated with perfluorooctanoic acid] results in decreased expression of MYH14 mRNA (PMID 35163327)
- [Zeranol co-treated with perfluorooctanoic acid] results in decreased expression of MYH2 mRNA (PMID 35163327)
- [Zeranol co-treated with perfluorooctanoic acid] results in decreased expression of MYH3 mRNA (PMID 35163327)
- [Zeranol co-treated with perfluorooctanoic acid] results in decreased expression of MYH8 mRNA (PMID 35163327)
- [Zeranol co-treated with perfluorooctanoic acid] results in decreased expression of MYL1 mRNA (PMID 35163327)
- [Zeranol co-treated with perfluorooctanoic acid] results in increased expression of MYL4 mRNA (PMID 35163327)
- [Zeranol co-treated with perfluorooctanoic acid] results in decreased expression of MYLK mRNA (PMID 35163327)
- [Zeranol co-treated with perfluorooctanoic acid] results in decreased expression of MYLK2 mRNA (PMID 35163327)
- [Zeranol co-treated with perfluorooctanoic acid] results in decreased expression of MYLK4 mRNA (PMID 35163327)
- [Zeranol co-treated with perfluorooctanoic acid] results in decreased expression of MYLPF mRNA (PMID 35163327)
- [Zeranol co-treated with perfluorooctanoic acid] results in decreased expression of MYO18B mRNA (PMID 35163327)
- [Zeranol co-treated with perfluorooctanoic acid] results in increased expression of MYO1C mRNA (PMID 35163327)
- [Zeranol co-treated with perfluorooctanoic acid] results in decreased expression of MYOD1 mRNA (PMID 35163327)
- [Zeranol co-treated with perfluorooctanoic acid] results in decreased expression of MYOG mRNA (PMID 35163327)
- [Zeranol co-treated with perfluorooctanoic acid] results in decreased expression of MYOM1 mRNA (PMID 35163327)
- [Zeranol co-treated with perfluorooctanoic acid] results in decreased expression of MYOM2 mRNA (PMID 35163327)
- [Zeranol co-treated with perfluorooctanoic acid] results in decreased expression of MYOM3 mRNA (PMID 35163327)
- [Zeranol co-treated with perfluorooctanoic acid] results in decreased expression of MYOZ1 mRNA (PMID 35163327)
- [Zeranol co-treated with perfluorooctanoic acid] results in decreased expression of MYOZ2 mRNA (PMID 35163327)
- [Zeranol co-treated with perfluorooctanoic acid] results in decreased expression of MYOZ3 mRNA (PMID 35163327)
- [Zeranol co-treated with perfluorooctanoic acid] results in decreased expression of MYPN mRNA (PMID 35163327)
- [Zeranol co-treated with perfluorooctanoic acid] results in decreased expression of NAA50 mRNA (PMID 35163327)
- [Zeranol co-treated with perfluorooctanoic acid] results in decreased expression of NANS mRNA (PMID 35163327)
- [Zeranol co-treated with perfluorooctanoic acid] results in increased expression of NAPSA mRNA (PMID 35163327)
- [Zeranol co-treated with perfluorooctanoic acid] results in decreased expression of NARF mRNA (PMID 35163327)
- [Zeranol co-treated with perfluorooctanoic acid] results in decreased expression of NAV2 mRNA (PMID 35163327)
- [Zeranol co-treated with perfluorooctanoic acid] results in increased expression of NBL1 mRNA (PMID 35163327)
- [Zeranol co-treated with perfluorooctanoic acid] results in decreased expression of NCALD mRNA (PMID 35163327)
- [Zeranol co-treated with perfluorooctanoic acid] results in increased expression of NCMAP mRNA (PMID 35163327)
- [Zeranol co-treated with perfluorooctanoic acid] results in increased expression of NDFIP1 mRNA (PMID 35163327)
- [Zeranol co-treated with perfluorooctanoic acid] results in increased expression of NDN mRNA (PMID 35163327)
- [Zeranol co-treated with perfluorooctanoic acid] affects the expression of NDUFA2 mRNA (PMID 35163327)
- [Zeranol co-treated with perfluorooctanoic acid] results in decreased expression of NDUFAF6 mRNA (PMID 35163327)
- [Zeranol co-treated with perfluorooctanoic acid] affects the expression of NDUFB6 mRNA (PMID 35163327)
- [Zeranol co-treated with perfluorooctanoic acid] results in decreased expression of NDUFC1 mRNA (PMID 35163327)
- [Zeranol co-treated with perfluorooctanoic acid] results in increased expression of NDUFC1 mRNA (PMID 35163327)
- [Zeranol co-treated with perfluorooctanoic acid] results in decreased expression of NDUFS8 mRNA (PMID 35163327)
- [Zeranol co-treated with perfluorooctanoic acid] results in decreased expression of NEB mRNA (PMID 35163327)
- [Zeranol co-treated with perfluorooctanoic acid] results in increased expression of NECAB2 mRNA (PMID 35163327)
- [Zeranol co-treated with perfluorooctanoic acid] results in decreased expression of NECTIN1 mRNA (PMID 35163327)
- [Zeranol co-treated with perfluorooctanoic acid] results in increased expression of NEDD4L mRNA (PMID 35163327)
- [Zeranol co-treated with perfluorooctanoic acid] results in increased expression of NELL1 mRNA (PMID 35163327)
- [Zeranol co-treated with perfluorooctanoic acid] results in decreased expression of NEU2 mRNA (PMID 35163327)
- [Zeranol co-treated with perfluorooctanoic acid] results in decreased expression of NEURL1 mRNA (PMID 35163327)
- [Zeranol co-treated with perfluorooctanoic acid] results in increased expression of NEURL1B mRNA (PMID 35163327)
- [Zeranol co-treated with perfluorooctanoic acid] results in decreased expression of NEXMIF mRNA (PMID 35163327)
- [Zeranol co-treated with perfluorooctanoic acid] results in decreased expression of NEXN mRNA (PMID 35163327)
- [Zeranol co-treated with perfluorooctanoic acid] results in decreased expression of NFIL3 mRNA (PMID 35163327)
- [Zeranol co-treated with perfluorooctanoic acid] results in decreased expression of NFKBID mRNA (PMID 35163327)
- [Zeranol co-treated with perfluorooctanoic acid] results in increased expression of NGFR mRNA (PMID 35163327)
- [Zeranol co-treated with perfluorooctanoic acid] results in decreased expression of NHERF4 mRNA (PMID 35163327)
- [Zeranol co-treated with perfluorooctanoic acid] results in increased expression of NID2 mRNA (PMID 35163327)
- [Zeranol co-treated with perfluorooctanoic acid] results in decreased expression of NINL mRNA (PMID 35163327)
- [Zeranol co-treated with perfluorooctanoic acid] results in decreased expression of NIPAL4 mRNA (PMID 35163327)
- [Zeranol co-treated with perfluorooctanoic acid] results in decreased expression of NKD2 mRNA (PMID 35163327)
- [Zeranol co-treated with perfluorooctanoic acid] results in decreased expression of NLGN2 mRNA (PMID 35163327)
- [Zeranol co-treated with perfluorooctanoic acid] results in decreased expression of NLRX1 mRNA (PMID 35163327)
- [Zeranol co-treated with perfluorooctanoic acid] results in decreased expression of NMRK2 mRNA (PMID 35163327)
- [Zeranol co-treated with perfluorooctanoic acid] results in decreased expression of NMUR2 mRNA (PMID 35163327)
- [Zeranol co-treated with perfluorooctanoic acid] results in increased expression of NNAT mRNA (PMID 35163327)
- [Zeranol co-treated with perfluorooctanoic acid] results in increased expression of NNMT mRNA (PMID 35163327)
- [Zeranol co-treated with perfluorooctanoic acid] results in increased expression of NOD1 mRNA (PMID 35163327)
- [Zeranol co-treated with perfluorooctanoic acid] results in increased expression of NOL3 mRNA (PMID 35163327)
- [Zeranol co-treated with perfluorooctanoic acid] results in decreased expression of NOL4L mRNA (PMID 35163327)
- [Zeranol co-treated with perfluorooctanoic acid] results in decreased expression of NOS1 mRNA (PMID 35163327)
- [Zeranol co-treated with perfluorooctanoic acid] results in increased expression of NOS3 mRNA (PMID 35163327)
- [Zeranol co-treated with perfluorooctanoic acid] results in decreased expression of NOXA1 mRNA (PMID 35163327)
- [Zeranol co-treated with perfluorooctanoic acid] results in decreased expression of NPAS2 mRNA (PMID 35163327)
- [Zeranol co-treated with perfluorooctanoic acid] results in decreased expression of NPAS4 mRNA (PMID 35163327)
- [Zeranol co-treated with perfluorooctanoic acid] results in decreased expression of NPB mRNA (PMID 35163327)
- [Zeranol co-treated with perfluorooctanoic acid] results in decreased expression of NPNT mRNA (PMID 35163327)
- [Zeranol co-treated with perfluorooctanoic acid] results in decreased expression of NPPC mRNA (PMID 35163327)
- [Zeranol co-treated with perfluorooctanoic acid] results in increased expression of NPR1 mRNA (PMID 35163327)
- [Zeranol co-treated with perfluorooctanoic acid] results in increased expression of NPR3 mRNA (PMID 35163327)
- [Zeranol co-treated with perfluorooctanoic acid] results in decreased expression of NPTX2 mRNA (PMID 35163327)
- [Zeranol co-treated with perfluorooctanoic acid] results in decreased expression of NPW mRNA (PMID 35163327)
- [Zeranol co-treated with perfluorooctanoic acid] results in increased expression of NPY mRNA (PMID 35163327)
- [Zeranol co-treated with perfluorooctanoic acid] results in increased expression of NPY1R mRNA (PMID 35163327)
- [Zeranol co-treated with perfluorooctanoic acid] results in increased expression of NQO2 mRNA (PMID 35163327)
- [Zeranol co-treated with perfluorooctanoic acid] results in increased expression of NR1D1 mRNA (PMID 35163327)
- [Zeranol co-treated with perfluorooctanoic acid] results in increased expression of NR1D2 mRNA (PMID 35163327)
- [Zeranol co-treated with perfluorooctanoic acid] results in decreased expression of NRAP mRNA (PMID 35163327)
- [Zeranol co-treated with perfluorooctanoic acid] results in increased expression of NRARP mRNA (PMID 35163327)
- [Zeranol co-treated with perfluorooctanoic acid] results in decreased expression of NRBP2 mRNA (PMID 35163327)
- [Zeranol co-treated with perfluorooctanoic acid] results in decreased expression of NRCAM mRNA (PMID 35163327)
- [Zeranol co-treated with perfluorooctanoic acid] results in decreased expression of NREP mRNA (PMID 35163327)
- [Zeranol co-treated with perfluorooctanoic acid] results in decreased expression of NRG1 mRNA (PMID 35163327)
- [Zeranol co-treated with perfluorooctanoic acid] results in increased expression of NRG1 mRNA (PMID 35163327)
- [Zeranol co-treated with perfluorooctanoic acid] results in decreased expression of NRG2 mRNA (PMID 35163327)
- [Zeranol co-treated with perfluorooctanoic acid] results in increased expression of NRG2 mRNA (PMID 35163327)
- [Zeranol co-treated with perfluorooctanoic acid] results in increased expression of NRK mRNA (PMID 35163327)
- [Zeranol co-treated with perfluorooctanoic acid] results in increased expression of NRP1 mRNA (PMID 35163327)
- [Zeranol co-treated with perfluorooctanoic acid] results in increased expression of NRROS mRNA (PMID 35163327)
- [Zeranol co-treated with perfluorooctanoic acid] results in decreased expression of NRSN1 mRNA (PMID 35163327)
- [Zeranol co-treated with perfluorooctanoic acid] results in decreased expression of NSG1 mRNA (PMID 35163327)
- [Zeranol co-treated with perfluorooctanoic acid] results in decreased expression of NSG2 mRNA (PMID 35163327)
- [Zeranol co-treated with perfluorooctanoic acid] results in decreased expression of NSMF mRNA (PMID 35163327)
- [Zeranol co-treated with perfluorooctanoic acid] results in decreased expression of NT5C1A mRNA (PMID 35163327)
- [Zeranol co-treated with perfluorooctanoic acid] results in increased expression of NTNG2 mRNA (PMID 35163327)
- [Zeranol co-treated with perfluorooctanoic acid] results in increased expression of NTRK2 mRNA (PMID 35163327)
- [Zeranol co-treated with perfluorooctanoic acid] results in increased expression of NTRK3 mRNA (PMID 35163327)
- [Zeranol co-treated with perfluorooctanoic acid] results in decreased expression of NUBPL mRNA (PMID 35163327)
- [Zeranol co-treated with perfluorooctanoic acid] results in decreased expression of NUDCD2 mRNA (PMID 35163327)
- [Zeranol co-treated with perfluorooctanoic acid] results in decreased expression of NUDT16L1 mRNA (PMID 35163327)
- [Zeranol co-treated with perfluorooctanoic acid] results in increased expression of NUDT18 mRNA (PMID 35163327)
- [Zeranol co-treated with perfluorooctanoic acid] results in increased expression of NXPH1 mRNA (PMID 35163327)
- [Zeranol co-treated with perfluorooctanoic acid] results in decreased expression of NXPH3 mRNA (PMID 35163327)
- [Zeranol co-treated with perfluorooctanoic acid] results in increased expression of NXPH3 mRNA (PMID 35163327)
- [Zeranol co-treated with perfluorooctanoic acid] results in increased expression of OAF mRNA (PMID 35163327)
- [Zeranol co-treated with perfluorooctanoic acid] results in decreased expression of OAZ2 mRNA (PMID 35163327)
- [Zeranol co-treated with perfluorooctanoic acid] results in decreased expression of OBSCN mRNA (PMID 35163327)
- [Zeranol co-treated with perfluorooctanoic acid] results in decreased expression of OBSL1 mRNA (PMID 35163327)
- [Zeranol co-treated with perfluorooctanoic acid] results in decreased expression of OLFM2 mRNA (PMID 35163327)
- [Zeranol co-treated with perfluorooctanoic acid] results in decreased expression of OPCML mRNA (PMID 35163327)
- [Zeranol co-treated with perfluorooctanoic acid] results in decreased expression of ORAI2 mRNA (PMID 35163327)
- [Zeranol co-treated with perfluorooctanoic acid] results in increased expression of OSGIN2 mRNA (PMID 35163327)
- [Zeranol co-treated with perfluorooctanoic acid] results in increased expression of OSMR mRNA (PMID 35163327)
- [Zeranol co-treated with perfluorooctanoic acid] results in decreased expression of OSR1 mRNA (PMID 35163327)
- [Zeranol co-treated with perfluorooctanoic acid] results in increased expression of OSTF1 mRNA (PMID 35163327)
- [Zeranol co-treated with perfluorooctanoic acid] results in decreased expression of OTOS mRNA (PMID 35163327)
- [Zeranol co-treated with perfluorooctanoic acid] results in increased expression of OXCT1 mRNA (PMID 35163327)
- [Zeranol co-treated with perfluorooctanoic acid] results in increased expression of OXTR mRNA (PMID 35163327)
- [Zeranol co-treated with perfluorooctanoic acid] results in increased expression of P2RX1 mRNA (PMID 35163327)
- [Zeranol co-treated with perfluorooctanoic acid] results in increased expression of P2RX2 mRNA (PMID 35163327)
- [Zeranol co-treated with perfluorooctanoic acid] results in increased expression of P2RX4 mRNA (PMID 35163327)
- [Zeranol co-treated with perfluorooctanoic acid] results in decreased expression of P2RX6 mRNA (PMID 35163327)
- [Zeranol co-treated with perfluorooctanoic acid] results in increased expression of P2RX7 mRNA (PMID 35163327)
- [Zeranol co-treated with perfluorooctanoic acid] results in increased expression of P4HA2 mRNA (PMID 35163327)
- [Zeranol co-treated with perfluorooctanoic acid] results in decreased expression of PADI1 mRNA (PMID 35163327)
- [Zeranol co-treated with perfluorooctanoic acid] results in decreased expression of PADI3 mRNA (PMID 35163327)
- [Zeranol co-treated with perfluorooctanoic acid] results in decreased expression of PAFAH1B3 mRNA (PMID 35163327)
- [Zeranol co-treated with perfluorooctanoic acid] results in decreased expression of PAG1 mRNA (PMID 35163327)
- [Zeranol co-treated with perfluorooctanoic acid] results in decreased expression of PAK1 mRNA (PMID 35163327)
- [Zeranol co-treated with perfluorooctanoic acid] results in increased expression of PALMD mRNA (PMID 35163327)
- [Zeranol co-treated with perfluorooctanoic acid] affects the expression of PAM16 mRNA (PMID 35163327)
- [Zeranol co-treated with perfluorooctanoic acid] results in decreased expression of PANK3 mRNA (PMID 35163327)
- [Zeranol co-treated with perfluorooctanoic acid] results in decreased expression of PANX2 mRNA (PMID 35163327)
- [Zeranol co-treated with perfluorooctanoic acid] results in increased expression of PANX2 mRNA (PMID 35163327)
- [Zeranol co-treated with perfluorooctanoic acid] results in decreased expression of PARD6G mRNA (PMID 35163327)
- [Zeranol co-treated with perfluorooctanoic acid] results in increased expression of PC mRNA (PMID 35163327)
- [Zeranol co-treated with perfluorooctanoic acid] results in increased expression of PCDH1 mRNA (PMID 35163327)
- [Zeranol co-treated with perfluorooctanoic acid] results in increased expression of PCDH12 mRNA (PMID 35163327)
- [Zeranol co-treated with perfluorooctanoic acid] results in increased expression of PCDH20 mRNA (PMID 35163327)
- [Zeranol co-treated with perfluorooctanoic acid] results in decreased expression of PCDHB7 mRNA (PMID 35163327)
- [Zeranol co-treated with perfluorooctanoic acid] results in decreased expression of PCGF2 mRNA (PMID 35163327)
- [Zeranol co-treated with perfluorooctanoic acid] results in increased expression of PCGF2 mRNA (PMID 35163327)
- [Zeranol co-treated with perfluorooctanoic acid] results in decreased expression of PCLO mRNA (PMID 35163327)
- [Zeranol co-treated with perfluorooctanoic acid] results in increased expression of PCLO mRNA (PMID 35163327)
- [Zeranol co-treated with perfluorooctanoic acid] results in decreased expression of PCNX2 mRNA (PMID 35163327)
- [Zeranol co-treated with perfluorooctanoic acid] results in increased expression of PCOLCE mRNA (PMID 35163327)
- [Zeranol co-treated with perfluorooctanoic acid] results in increased expression of PCP4 mRNA (PMID 35163327)
- [Zeranol co-treated with perfluorooctanoic acid] results in decreased expression of PCSK1 mRNA (PMID 35163327)
- [Zeranol co-treated with perfluorooctanoic acid] results in increased expression of PCSK2 mRNA (PMID 35163327)
- [Zeranol co-treated with perfluorooctanoic acid] results in increased expression of PCSK6 mRNA (PMID 35163327)
- [Zeranol co-treated with perfluorooctanoic acid] results in decreased expression of PCYOX1L mRNA (PMID 35163327)
- [Zeranol co-treated with perfluorooctanoic acid] results in increased expression of PDE1B mRNA (PMID 35163327)
- [Zeranol co-treated with perfluorooctanoic acid] results in decreased expression of PDE1C mRNA (PMID 35163327)
- [Zeranol co-treated with perfluorooctanoic acid] results in increased expression of PDE2A mRNA (PMID 35163327)
- [Zeranol co-treated with perfluorooctanoic acid] results in increased expression of PDE3B mRNA (PMID 35163327)
- [Zeranol co-treated with perfluorooctanoic acid] results in decreased expression of PDE4D mRNA (PMID 35163327)
- [Zeranol co-treated with perfluorooctanoic acid] results in decreased expression of PDE4DIP mRNA (PMID 35163327)
- [Zeranol co-treated with perfluorooctanoic acid] results in increased expression of PDE9A mRNA (PMID 35163327)
- [Zeranol co-treated with perfluorooctanoic acid] results in increased expression of PDGFD mRNA (PMID 35163327)
- [Zeranol co-treated with perfluorooctanoic acid] results in increased expression of PDHA1 mRNA (PMID 35163327)
- [Zeranol co-treated with perfluorooctanoic acid] results in decreased expression of PDK3 mRNA (PMID 35163327)
- [Zeranol co-treated with perfluorooctanoic acid] results in decreased expression of PDK4 mRNA (PMID 35163327)
- [Zeranol co-treated with perfluorooctanoic acid] results in increased expression of PDLIM2 mRNA (PMID 35163327)
- [Zeranol co-treated with perfluorooctanoic acid] results in decreased expression of PDLIM3 mRNA (PMID 35163327)
- [Zeranol co-treated with perfluorooctanoic acid] results in increased expression of PEMT mRNA (PMID 35163327)
- [Zeranol co-treated with perfluorooctanoic acid] results in increased expression of PER3 mRNA (PMID 35163327)
- [Zeranol co-treated with perfluorooctanoic acid] results in decreased expression of PERM1 mRNA (PMID 35163327)
- [Zeranol co-treated with perfluorooctanoic acid] results in decreased expression of PEX11B mRNA (PMID 35163327)
- [Zeranol co-treated with perfluorooctanoic acid] results in decreased expression of PEX11G mRNA (PMID 35163327)
- [Zeranol co-treated with perfluorooctanoic acid] results in increased expression of PFKFB3 mRNA (PMID 35163327)
- [Zeranol co-treated with perfluorooctanoic acid] results in decreased expression of PFKM mRNA (PMID 35163327)
- [Zeranol co-treated with perfluorooctanoic acid] results in decreased expression of PGAM2 mRNA (PMID 35163327)
- [Zeranol co-treated with perfluorooctanoic acid] results in decreased expression of PGAP1 mRNA (PMID 35163327)
- [Zeranol co-treated with perfluorooctanoic acid] results in increased expression of PGF mRNA (PMID 35163327)
- [Zeranol co-treated with perfluorooctanoic acid] results in decreased expression of PGK1 mRNA (PMID 35163327)
- [Zeranol co-treated with perfluorooctanoic acid] results in decreased expression of PGM1 mRNA (PMID 35163327)
- [Zeranol co-treated with perfluorooctanoic acid] results in decreased expression of PGM3 mRNA (PMID 35163327)
- [Zeranol co-treated with perfluorooctanoic acid] results in decreased expression of PGR mRNA (PMID 35163327)
- [Zeranol co-treated with perfluorooctanoic acid] results in increased expression of PGRMC2 mRNA (PMID 35163327)
- [Zeranol co-treated with perfluorooctanoic acid] results in increased expression of PHC3 mRNA (PMID 35163327)
- [Zeranol co-treated with perfluorooctanoic acid] results in increased expression of PHGDH mRNA (PMID 35163327)
- [Zeranol co-treated with perfluorooctanoic acid] results in decreased expression of PHKA1 mRNA (PMID 35163327)
- [Zeranol co-treated with perfluorooctanoic acid] results in decreased expression of PHKB mRNA (PMID 35163327)
- [Zeranol co-treated with perfluorooctanoic acid] results in decreased expression of PHKG1 mRNA (PMID 35163327)
- [Zeranol co-treated with perfluorooctanoic acid] results in increased expression of PHLDB3 mRNA (PMID 35163327)
- [Zeranol co-treated with perfluorooctanoic acid] results in decreased expression of PHOSPHO1 mRNA (PMID 35163327)
- [Zeranol co-treated with perfluorooctanoic acid] affects the expression of PHTF2 mRNA (PMID 35163327)
- [Zeranol co-treated with perfluorooctanoic acid] results in decreased expression of PHYHIPL mRNA (PMID 35163327)
- [Zeranol co-treated with perfluorooctanoic acid] results in decreased expression of PI15 mRNA (PMID 35163327)
- [Zeranol co-treated with perfluorooctanoic acid] results in increased expression of PID1 mRNA (PMID 35163327)
- [Zeranol co-treated with perfluorooctanoic acid] results in decreased expression of PIF1 mRNA (PMID 35163327)
- [Zeranol co-treated with perfluorooctanoic acid] results in decreased expression of PIGF mRNA (PMID 35163327)
- [Zeranol co-treated with perfluorooctanoic acid] results in decreased expression of PIRT mRNA (PMID 35163327)
- [Zeranol co-treated with perfluorooctanoic acid] results in decreased expression of PITPNM3 mRNA (PMID 35163327)
- [Zeranol co-treated with perfluorooctanoic acid] results in decreased expression of PITX1 mRNA (PMID 35163327)
- [Zeranol co-treated with perfluorooctanoic acid] results in decreased expression of PITX2 mRNA (PMID 35163327)
- [Zeranol co-treated with perfluorooctanoic acid] results in decreased expression of PITX3 mRNA (PMID 35163327)
- [Zeranol co-treated with perfluorooctanoic acid] results in increased expression of PKD1L2 mRNA (PMID 35163327)
- [Zeranol co-treated with perfluorooctanoic acid] results in increased expression of PKD2L1 mRNA (PMID 35163327)
- [Zeranol co-treated with perfluorooctanoic acid] results in decreased expression of PKIA mRNA (PMID 35163327)
- [Zeranol co-treated with perfluorooctanoic acid] results in decreased expression of PKP3 mRNA (PMID 35163327)
- [Zeranol co-treated with perfluorooctanoic acid] results in decreased expression of PLA1A mRNA (PMID 35163327)
- [Zeranol co-treated with perfluorooctanoic acid] results in increased expression of PLA2G16 mRNA (PMID 35163327)
- [Zeranol co-treated with perfluorooctanoic acid] results in increased expression of PLA2G2A mRNA (PMID 35163327)
- [Zeranol co-treated with perfluorooctanoic acid] results in decreased expression of PLAC9 mRNA (PMID 35163327)
- [Zeranol co-treated with perfluorooctanoic acid] results in increased expression of PLAGL1 mRNA (PMID 35163327)
- [Zeranol co-treated with perfluorooctanoic acid] results in decreased expression of PLAU mRNA (PMID 35163327)
- [Zeranol co-treated with perfluorooctanoic acid] results in increased expression of PLAUR mRNA (PMID 35163327)
- [Zeranol co-treated with perfluorooctanoic acid] results in increased expression of PLBD1 mRNA (PMID 35163327)
- [Zeranol co-treated with perfluorooctanoic acid] results in decreased expression of PLCD4 mRNA (PMID 35163327)
- [Zeranol co-treated with perfluorooctanoic acid] results in decreased expression of PLCH2 mRNA (PMID 35163327)
- [Zeranol co-treated with perfluorooctanoic acid] results in increased expression of PLCL1 mRNA (PMID 35163327)
- [Zeranol co-treated with perfluorooctanoic acid] results in increased expression of PLEK mRNA (PMID 35163327)
- [Zeranol co-treated with perfluorooctanoic acid] results in decreased expression of PLEK2 mRNA (PMID 35163327)
- [Zeranol co-treated with perfluorooctanoic acid] results in decreased expression of PLEKHA7 mRNA (PMID 35163327)
- [Zeranol co-treated with perfluorooctanoic acid] affects the expression of PLEKHG6 mRNA (PMID 35163327)
- [Zeranol co-treated with perfluorooctanoic acid] results in decreased expression of PLEKHH2 mRNA (PMID 35163327)
- [Zeranol co-treated with perfluorooctanoic acid] results in decreased expression of PLGRKT mRNA (PMID 35163327)
- [Zeranol co-treated with perfluorooctanoic acid] results in increased expression of PLIN1 mRNA (PMID 35163327)
- [Zeranol co-treated with perfluorooctanoic acid] results in increased expression of PLIN4 mRNA (PMID 35163327)
- [Zeranol co-treated with perfluorooctanoic acid] results in increased expression of PLIN5 mRNA (PMID 35163327)
